Reaction: H2O + D-Galactosylceramide <-> D-Galactose + N-Acylsphingosine (SABIO-RK)
Pathways: Metabolic pathways; Sphingolipid metabolism
KEGG Reaction: R03617